# Serine/threonine-protein phosphatase PP1-alpha catalytic subunit (gene PPP1CA, UniProt Q3T0E7, BMDBP00643)

Organism: Bos taurus
Type: enzyme
EC: 3.1.3.16
General function: Signal transduction mechanisms
Specific function: Protein phosphatase that associates with over 200 regulatory proteins to form highly specific holoenzymes which dephosphorylate hundreds of biological targets. Protein phosphatase 1 (PP1) is essential for cell division, and participates in the regulation of glycogen metabolism, muscle contractility and protein synthesis. Involved in regulation of ionic conductances and long-term synaptic plasticity. May play an important role in dephosphorylating substrates such as the postsynaptic density-associated Ca(2+)/calmodulin dependent protein kinase II. Component of the PTW/PP1 phosphatase complex, which plays a role in the control of chromatin structure and cell cycle progression during the transition from mitosis into interphase. Regulates NEK2 function in terms of kinase activity and centrosome number and splitting, both in the presence and absence of radiation-induced DNA damage. Regulator of neural tube and optic fissure closure, and enteric neural crest cell (ENCCs) migration during development. In balance with CSNK1D and CSNK1E, determines the circadian period length, through the regulation of the speed and rhythmicity of PER1 and PER2 phosphorylation. May dephosphorylate CSNK1D and CSNK1E (By similarity). Dephosphorylates CENPA (By similarity). Dephosphorylates the 'Ser-139' residue of ATG16L1 causing dissociation of ATG12-ATG5-ATG16L1 complex, thereby inhibiting autophagy (By similarity).

## Reactions
Ethylene-responsive transcription factor ESR1 + Hydrogen phosphate => Ethylene-responsive transcription factor ESR1
Cyclic AMP-responsive element-binding protein 1 + Hydrogen phosphate => Cyclic AMP-responsive element-binding protein 1

## Associated metabolites
Iron; Glycogen; Manganese

## Pathways
Excitatory Neural Signalling Through 5-HTR 4 and Serotonin (SMP0108169); Excitatory Neural Signalling Through 5-HTR 6 and Serotonin (SMP0108172); Excitatory Neural Signalling Through 5-HTR 7 and Serotonin (SMP0108170); Intracellular Signalling Through FSH Receptor and Follicle Stimulating Hormone (SMP0108183); Intracellular Signalling Through Histamine H2 Receptor and Histamine (SMP0107995); Intracellular Signalling Through LHCGR Receptor and Luteinizing Hormone/Choriogonadotropin (SMP0108184)